A KEGG ortholog group

[Reactions catalysed]
D-myo-Inositol 1,4,5-trisphosphate + H2O <=> 1D-myo-Inositol 1,4-bisphosphate + Orthophosphate (R03394)
1D-myo-Inositol 1,3,4,5-tetrakisphosphate + H2O <=> 1D-myo-Inositol 1,3,4-trisphosphate + Orthophosphate (R03430)

[Pathways]
Inositol phosphate metabolism (map00562)
Metabolic pathways (map01100)
Phosphatidylinositol signaling system (map04070)
Insulin signaling pathway (map04910)

[Modules]
Inositol phosphate metabolism, Ins(1,3,4,5)P4 => Ins(1,3,4)P3 => myo-inositol (M00131)

[Functional classification]
Enzymes > 3. Hydrolases > 3.1  Acting on ester bonds > 3.1.3  Phosphoric-monoester hydrolases > 3.1.3.56  inositol-polyphosphate 5-phosphatase

Name of this ortholog: inositol polyphosphate 5-phosphatase INPP5A
KEGG ortholog K01106
Symbol: INPP5A
EC: 3.1.3.56

[Genes in model organisms]
Homo sapiens (human): INPP5J, INPP5A, INPP5K
Mus musculus (house mouse): Inpp5a
Drosophila melanogaster (fruit fly): 5PtaseI
Caenorhabditis elegans (nematode): ipp-5
Rattus norvegicus (rat): Inpp5a
Danio rerio (zebrafish): 101884388, inpp5a, inpp5l

[Cross-references]
GO: 0004445

[References]
Verjans B et al. Cloning and expression in Escherichia coli of a dog thyroid cDNA encoding a novel inositol 1,4,5-trisphosphate 5-phosphatase. Biochem J 300 ( Pt 1):85-90 (1994) PMID:8198557
